Figure illustrates the mechanisms by which ISL exerts its antitumor effects in gallbladder and pancreatic cancers
Correction: Targeting digestive system cancers with isoliquiritigenin: a comprehensive review of antitumor mechanisms. Zhichun Li, et al. Front Pharmacol. 2025 Oct 22;16(NA). PMC12587428, F6

The figure illustrates the mechanisms by which ISL exerts its antitumor effects in gallbladder and pancreatic cancers. In gallbladder cancer, ISL demonstrates anticancer potential by inducing ferroptosis. This involves activation of the p62-Keap1-Nrf2-HMOX1 signaling axis and downregulation of GPX4, accompanied by increased intracellular Fe2+, ROS, and lipid peroxidation levels, along with a decreased GSH/GSSG ratio, ultimately inhibiting the proliferation of GBC cells. In pancreatic cancer, ISL promotes apoptosis and blocks autophagic flux—evidenced by the accumulation of LC3-II and p62—through activation of the p38 MAPK signaling pathway. Moreover, ISL enhances the cytotoxic effects of chemotherapeutic agents and significantly suppresses tumor growth in vivo

Text mining of the figure suggests these Homo sapiens genes: GPX4, KEAP1, HMOX1, ATG5, SI, GEM
